A KEGG ortholog group

[Pathways]
* Spliceosome (map03040)
* Amyotrophic lateral sclerosis (map05014)

[Diseases]
* Amyotrophic lateral sclerosis (ALS) (H00058)
* Distal myopathy (H00594)
* Inclusion body myopathy with Paget disease of bone and frontotemporal dementia (H02031)

[Functional classification]
* KEGG Orthology (KO) > Brite Hierarchies > Protein families: genetic information processing > Messenger RNA biogenesis
* KEGG Orthology (KO) > Brite Hierarchies > Protein families: genetic information processing > Spliceosome
* Messenger RNA biogenesis > Eukaryotic type > mRNA surveillance and transport factors > Transport factors > Other transport factors
* Messenger RNA biogenesis > Eukaryotic type > mRNA surveillance and transport factors > mRNA cycle factors > Common to processing body (P body) and stress granule
* Spliceosome > Common components > Common spliceosomal components > hnRNP proteins

This ortholog is heterogeneous nuclear ribonucleoprotein A1/A3.
KEGG ortholog K12741
Symbol: HNRNPA1_3

[Genes in model organisms]
* Homo sapiens (human): HNRNPA1L2, HNRNPA3, HNRNPA1, HNRNPA1L3
* Mus musculus (house mouse): Hnrnpa1, Hnrnpa3, Hnrnpa1l2-ps2
* Drosophila melanogaster (fruit fly): Hrb87F, Hrb98DE
* Caenorhabditis elegans (nematode): hrpa-1
* Arabidopsis thaliana (thale cress): AT1G17640, GR-RBP5, AT2G41060, AT3G13224, AT3G15010, UBA2A, AT5G40490, GR-RBP3
* Rattus norvegicus (rat): 100911361, Hnrnpa1-ps50, 120096281, Hnrnpa1, Hnrnpa3
* Danio rerio (zebrafish): hnrnpa1b, hnrnpa1a, hnrnpa3
* Oryza sativa japonica (Japanese rice): OsJ_01215, 4326641, 4328758, 4329903, 4337147, 4341330, 4343831, 4345254, 4345910, 4348309, 4352279

[References]
* Kim CS et al. An RNA-binding protein, hnRNP A1, and a scaffold protein, septin 6, facilitate hepatitis C virus replication. J Virol 81:3852-65 (2007) doi:10.1128/JVI.01311-06
* Ma AS et al. Heterogeneous nuclear ribonucleoprotein A3, a novel RNA trafficking response element-binding protein. J Biol Chem 277:18010-20 (2002) doi:10.1074/jbc.M200050200
* Buvoli M et al. cDNA cloning of human hnRNP protein A1 reveals the existence of multiple mRNA isoforms. Nucleic Acids Res 16:3751-70 (1988) PMID:2836799
